Organism: Gallus gallus (Chicken)

Member: 2-(3-amino-3-carboxypropyl)histidine synthase subunit 1, gene DPH1, UniProt Q5ZHX9, EC 2.5.1.108
  L-histidyl-[translation elongation factor 2] + S-adenosyl-L-methionine = 2-[(3S)-amino-3-carboxypropyl]-L-histidyl-[translation elongation factor 2] + S-methyl-5'-thioadenosine + H(+) [RHEA:36783]
  Cofactors: [4Fe-4S] cluster
  Location: Nucleus. Cytoplasm
  Function: Catalyzes the first step of diphthamide biosynthesis, a post-translational modification of histidine which occurs in elongation factor 2 (By similarity). DPH1 and DPH2 transfer a 3-amino-3-carboxypropyl (ACP) group from S-adenosyl-L-methionine (SAM) to a histidine residue, the reaction is assisted by a reduction system comprising DPH3 and a NADH-dependent reductase (By similarity).
Member: 2-(3-amino-3-carboxypropyl)histidine synthase subunit 2, gene DPH2, UniProt Q5ZKI2
  Cofactors: [4Fe-4S] cluster
  Function: Required for the first step of diphthamide biosynthesis, a post-translational modification of histidine which occurs in elongation factor 2 (By similarity). DPH1 and DPH2 transfer a 3-amino-3-carboxypropyl (ACP) group from S-adenosyl-L-methionine (SAM) to a histidine residue, the reaction is assisted by a reduction system comprising DPH3 and a NADH-dependent reductase (By similarity). Facilitates the reduction of the catalytic iron-sulfur cluster found in the DPH1 subunit (By similarity).
  Evidence for the pathway: curator inference

Pathway: peptidyl-diphthamide biosynthesis (protein modification) in Gallus gallus (Chicken).
